Relations of Homo sapiens CD300H in Comparative Toxicogenomics Database, through Pathway Commons

CD300H is affected by Aflatoxin B2 alpha [PMID 30157460]; benzo[a]pyrene [PMID 30157460]; benzo[e]pyrene [PMID 30157460]; methapyrilene [PMID 30157460].